TRNA-queuosine biosynthesis in Actinobacillus pleuropneumoniae serotype 5b (strain L20)

Class: tRNA modification

Member: S-adenosylmethionine:tRNA ribosyltransferase-isomerase, gene queA (APL_0765), UniProt A3N0C7, EC 2.4.99.17
  7-aminomethyl-7-carbaguanosine(34) in tRNA + S-adenosyl-L-methionine = epoxyqueuosine(34) in tRNA + adenine + L-methionine + 2 H(+) [RHEA:32155]
  Location: Cytoplasm
  Evidence for the pathway: by sequence model
Member: NADPH-dependent 7-cyano-7-deazaguanine reductase, gene queF (APL_0844), UniProt A3N0K4, EC 1.7.1.13
  7-aminomethyl-7-carbaguanine + 2 NADP(+) = 7-cyano-7-carbaguanine + 2 NADPH + 3 H(+) [RHEA:13409]
  Location: Cytoplasm
  Evidence for the pathway: by sequence model
Member: Queuine tRNA-ribosyltransferase, gene tgt (APL_0723), UniProt A3N087, EC 2.4.2.29
  7-aminomethyl-7-carbaguanine + guanosine(34) in tRNA = 7-aminomethyl-7-carbaguanosine(34) in tRNA + guanine [RHEA:24104]
  Cofactors: Zn(2+)
  Evidence for the pathway: by sequence model
